ubiquitin thioesterase ZRANB1
KEGG ortholog K11862
Symbol: ZRANB1, TRABID
EC: 3.4.19.12

[Functional classification]
* KEGG Orthology (KO) > Brite Hierarchies > Protein families: metabolism > Peptidases and inhibitors
* KEGG Orthology (KO) > Brite Hierarchies > Protein families: genetic information processing > Ubiquitin system
* Enzymes > 3. Hydrolases > 3.4  Acting on peptide bonds (peptidases) > 3.4.19  Omega peptidases > 3.4.19.12  ubiquitinyl hydrolase 1
* Peptidases and inhibitors > Cysteine peptidases > Family C64
* Ubiquitin system > Deubiquitinating enzyme (DUB) > Ubiquitin-specific proteases (UBPs) > OTU

[Genes in model organisms]
* Homo sapiens (human): ZRANB1
* Mus musculus (house mouse): Zranb1
* Drosophila melanogaster (fruit fly): trbd
* Rattus norvegicus (rat): Zranb1
* Danio rerio (zebrafish): zranb1a, zranb1b

[Cross-references]
* GO: 0004843

[References]
* Tran H et al. Trabid, a new positive regulator of Wnt-induced transcription with preference for binding and cleaving K63-linked ubiquitin chains. Genes Dev 22:528-42 (2008) doi:10.1101/gad.463208
